RHEA:35011: D-fucose(in) + H(+)(in) = D-fucose(out) + H(+)(out)

Participants:
- D-fucose [D-fucopyranose] (inside): CHEBI:2179; formula C6H12O5, charge 0; SMILES C[C@H]1OC(O)[C@H](O)[C@@H](O)[C@H]1O
- H(+) [hydron] (inside): CHEBI:15378; formula H, charge 1; SMILES [H+]
- D-fucose [D-fucopyranose] (outside): CHEBI:2179; formula C6H12O5, charge 0; SMILES C[C@H]1OC(O)[C@H](O)[C@@H](O)[C@H]1O
- H(+) [hydron] (outside): CHEBI:15378; formula H, charge 1; SMILES [H+]
Reaction SMILES (left to right): C[C@H]1OC(O)[C@H](O)[C@@H](O)[C@H]1O.[H+]>>C[C@H]1OC(O)[C@H](O)[C@@H](O)[C@H]1O.[H+]
Status: approved, transport across a membrane, chemically balanced.

Enzymes curated in Swiss-Prot (2 proteins, 2 organisms):
- Escherichia coli (strain K12): araE, Arabinose-proton symporter (P0AE24; experimental; PMID:6282256)
- Klebsiella oxytoca: araE, Arabinose-proton symporter (P45598; curator inference; PMID:7665532)

Literature: PMID:6282256
